Protein degradation by ubiquitin-proteasome pathway
Current Concepts of Neurodegenerative Mechanisms in Alzheimer's Disease. Kasthuri Bai Magalingam, et al. Biomed Res Int. 2018;2018:3740461. PMC5863339, F2

Protein degradation by ubiquitin-proteasome pathway. E1, E2, and E3-ubiquitinating enzymes.

Possible Homo sapiens genes, matched automatically to the figure's text: WDTC1, TRAT1, UCHL1, PARK7, PRKN
